allantoin degradation IV (anaerobic) (MetaCyc pathway; reactions matched in BKMS-react)

1. (S)-ureidoglycolate + NADP+ = oxalureate + NADPH + H+
   enzyme: ureidoglycolate dehydrogenase (EC 1.1.1.154)
   note: NAD+ (see R02935); natural substrates
   ids: KEGG R02936; MetaCyc R165-RXN; BRENDA BR29219
2. (S)-ureidoglycolate + NAD+ = oxalureate + NADH + H+
   enzyme: ureidoglycolate dehydrogenase (EC 1.1.1.154); ureidoglycolate dehydrogenase (NAD+) (EC 1.1.1.350) [Escherichia coli K-12 allD]
   note: NADP+ (see R02936); natural substrates
   ids: KEGG R02935; MetaCyc R165-RXN_WOP,RXN0-7024; BRENDA BR29219_WOP,BS450970
3. carbamoyl phosphate + oxamate = phosphate + N-carbamoyl-2-oxoglycine
   enzyme: oxamate carbamoyltransferase (EC 2.1.3.5) [Escherichia coli K-12 allF, allG, allH]
   note: natural substrates
   ids: KEGG R02937; MetaCyc OXAMATE-CARBAMOYLTRANSFERASE-RXN; BRENDA BR43951
4. carbamate + H+ = NH3 + CO2
   enzyme: cyanase (EC 4.2.1.104) [Escherichia coli K-12 cynS; Arabidopsis thaliana CYN]; ureidoacrylate amidohydrolase (EC 3.5.1.110) [Escherichia coli K-12 rutB];  (EC SPONTANEOUS)
   note: spontaneous   the second step of two-step reaction (see R12625, R09980+R07316 / R12623, R12624+R07316 / R10079, R03546+R07316); natural substrates
   ids: KEGG R07316; MetaCyc RXN0-5222; BRENDA BR48802
5. ATP + carbamate = ADP + carbamoyl phosphate
   enzyme: biotin carboxylase (EC 6.3.4.14) [Saccharomyces cerevisiae S288C ACC1, HFA1; Escherichia coli K-12 accC; Arabidopsis thaliana ACC1, ACC2, CAC2; Bacillus subtilis subsp. subtilis str. 168 accC1, accC2]; carbamoyl-phosphate synthase (ammonia) (EC 6.3.4.16) [Homo sapiens CPS1, CAD; Mus musculus Cps1, Cad; Saccharomyces cerevisiae S288C CPA2, URA2; Escherichia coli K-12 carB; Arabidopsis thaliana CARB; Bacillus subtilis subsp. subtilis str. 168 pyrAB, carB]; carbamoyl-phosphate synthase (glutamine-hydrolysing) (EC 6.3.5.5) [Homo sapiens CAD; Mus musculus Cad; Saccharomyces cerevisiae S288C CPA1, CPA2, URA2; Escherichia coli K-12 carA, carB; Arabidopsis thaliana CARA, CARB; Bacillus subtilis subsp. subtilis str. 168 pyrAA, pyrAB, carA, carB]; no enzyme assigned; carbamate kinase (EC 2.7.2.2) [Escherichia coli K-12 allK]
   note: the first step of the two-step reaction (see R00150, R01395+R12185)   the last step of the multi-step reaction (see R00575, R00256+R10948+R10949+R01395); natural substrates, multi-step reaction
   ids: KEGG R01395; MetaCyc RXN-14196; SABIO-RK 1589; BRENDA BR51479
Gene names in square brackets are Swiss-Prot proteins with that EC number.